erythrostominone(in) = erythrostominone(out)
Rhea reaction RHEA:74987

Left side:
- erythrostominone (inside): CHEBI:194114; formula C17H16O8, charge 0; SMILES COc1cc(O)c2c(c1O)C(=O)C1=C(C2=O)[C@@H](O)C[C@H](CC(C)=O)O1
Right side:
- erythrostominone (outside): CHEBI:194114; formula C17H16O8, charge 0; SMILES COc1cc(O)c2c(c1O)C(=O)C1=C(C2=O)[C@@H](O)C[C@H](CC(C)=O)O1
Reaction SMILES (left to right): COC1=C(\O)C2=C(C(=O)C3=C(O[C@@H](CC(C)=O)C[C@@H]3O)C2=O)/C(O)=C\1>>COC1=C(\O)C2=C(C(=O)C3=C(O[C@@H](CC(C)=O)C[C@@H]3O)C2=O)/C(O)=C\1
Status: approved, transport across a membrane, chemically balanced.

Enzymes curated in Swiss-Prot (1 proteins, 1 organisms):
- Ophiocordyceps sp. (strain BCC 1869) (Entomopathogenic fungus): MFS1, MFS-type transporter 1 (A0A0C4VYV1; experimental; PMID:26193948)

Literature: PMID:26193948
